Kinetic measurements of one enzymatic reaction
Acinetobacter baylyi: 2,5-dioxovalerate dehydrogenase (EC 1.2.1.26), ACIAD0131 (Q6FFQ0). Source: New insights into the alternative D-glucarate degradation pathway (PMID 18364348).
  - forward direction; rate law Michaelis-Menten; recombinant; pH 7.5, 22 °C; concentration(NADP+) 0.0001 M, kcat/Km(Succinate semialdehyde) 130 M^-1 s^-1, kcat 0.06 ± 0.01 s^-1, Km(Succinate semialdehyde) 0.00045 ± 7e-05 M
Halobacterium volcanii: 2,5-dioxovalerate dehydrogenase (EC 1.2.1.26).
  - forward direction; pH 7, 42 °C; concentration(NADP+) 0.001 M, concentration(Succinate semialdehyde) 0 to 0.1 M, specific enz. activity 7e-06 ± 8.334e-07 katal g^-1, Km(Succinate semialdehyde) 0.0062 ± 0.0018 M
Mycobacterium bovis: succinate-semialdehyde dehydrogenase (NADP+) (EC 1.2.1.79). Source: Variant tricarboxylic acid cycle in Mycobacterium tuberculosis: identification of alpha-ketoglutarate decarboxylase (PMID 16027371).
  - forward direction
Mycobacterium smegmatis: succinate-semialdehyde dehydrogenase (NADP+) (EC 1.2.1.79). Source: Variant tricarboxylic acid cycle in Mycobacterium tuberculosis: identification of alpha-ketoglutarate decarboxylase (PMID 16027371).
  - forward direction
Mycobacterium tuberculosis: succinate-semialdehyde dehydrogenase (NADP+) (EC 1.2.1.79), gabD2 (P9WNX7), gabD1 (P9WNX9). Source: Variant tricarboxylic acid cycle in Mycobacterium tuberculosis: identification of alpha-ketoglutarate decarboxylase (PMID 16027371).
  - forward direction
Mycobacterium tuberculosis: succinate-semialdehyde dehydrogenase (NADP+) (EC 1.2.1.79), gabD1 (P9WNX9). Source: Variant tricarboxylic acid cycle in Mycobacterium tuberculosis: identification of alpha-ketoglutarate decarboxylase (PMID 16027371).
  - forward direction; recombinant; pH 8, 22 °C; kcat 0.5333 s^-1, concentration(Succinate semialdehyde) 0.0001 M, concentration(NADP+) 0.002 M, specific enz. activity 1.333e-05 mol s^-1 g^-1
Sus scrofa: aldehyde reductase (EC 1.1.1.21).
  - forward direction; recombinant; pH 6.5, 30 °C; Km(Succinate) 0.00019 ± 3e-05 M, kcat/Km(Succinate) 6.6e+04 M^-1 s^-1, kcat 13 s^-1, concentration(NADPH) 0.00016 M

Reaction: H2O + NADP+ + Succinate semialdehyde <-> H+ + NADPH + Succinate (SABIO-RK)